One subsystem of iSynCJ816, a genome-scale metabolic model of Synechocystis sp. PCC 6803: 1 reaction and 1 gene.
The model file names no subsystems; reactions are grouped by the subsystem or pathway that their identifiers have in BiGG, VMH, KEGG or MetaCyc, so a group may be only a fragment of its pathway.

reaction | equation | compartment | EC | gene rule | PMID
Beta-Aminopropion aldehyde NAD+ oxidoreductase | Beta-Aminopropion aldehyde + H2O + NAD+ -> Beta-Alanine + 2 H+ + NADH | cytosol | - | SGL_RS15360 | -

Subsystem: beta-Alanine metabolism